Curated chemical-gene interactions, Comparative Toxicogenomics Database
Organism: Danio rerio

The compound results in decreased expression of mRNA:
- cyp17a1 (PMID 31100596)

The compound results in increased expression of mRNA:
- cyp19a1a (PMID 31100596)

Effects on cell and tissue processes:
- the compound results in increased negative regulation of estradiol secretion, in Plasma (PMID 31100596)
- the compound results in increased negative regulation of testosterone secretion, in Plasma (PMID 31100596)

Compound: 4,4'-diaminodiphenylmethane (MeSH C009505)
